A KEGG ortholog group

Functional classification
KEGG Orthology (KO) > Brite Hierarchies > Protein families: genetic information processing > Chromosome and associated proteins
Chromosome and associated proteins > Prokaryotic type > Chromosome partitioning proteins > Other chromosome partitioning proteins

The ortholog described above: GTP-binding protein
KEGG ortholog K03978
Symbol: engB

Genes in model organisms
Arabidopsis thaliana (thale cress): EMB2001, AT5G11480
Escherichia coli K-12 MG1655: yihA
Bacillus subtilis subsp. subtilis 168: engB
Oryza sativa japonica (Japanese rice): 4324152, 4332158
Pseudomonas aeruginosa PAO1: PA5492

Cross-references
COG: COG0218

References
Dassain M et al. A new essential gene of the 'minimal genome' affecting cell division. Biochimie 81:889-95 (1999) doi:10.1016/S0300-9084(99)00207-2
